MNXR174400: ADP-ribosyl glycohydrolase

Reaction: ADP-beta-D-ribose + Nitrogen-reductases = a [dinitrogen reductase]-Nomega-alpha-( ADP-D-ribosyl)-L-arginine
Not balanced or not checked.
EC numbers: 3.2.2.24 (ADP-ribosyl-[dinitrogen reductase] hydrolase)

The same reaction in each source database:
- ModelSEED rxn18020 (ADP-ribosyl glycohydrolase; 3.2.2.24-RXN.c; ADP-D-ribosyl-[dinitrogen reductase] ADP-ribosylhydrolase; ADP-ribosyl-[dinitrogen reductase] hydrolase; azoferredoxin glycosidase; azoferredoxin-activating enzymes; dinitrogenase reductase-activating glycohydrolase): ADP-D-ribosyl-nitrogen-reductases = ADPribose + Nitrogen-reductases
